NmlR regulon
Streptococcus uberis 0140J, RegPrecise 3

Biological process: Carbonyl stress response
Effector: Methylglyoxal; Formaldehyde; Nitric oxide
Regulator family: MerR
Regulator locus tag: SUB1075
Regulog: NmlR - Streptococcaceae
Regulator type: Transcription factor
Regulation mode: activator
Size: 4 genes in 2 operons
Method: comparative genomics reconstruction; positions are relative to the first gene's start codon

Regulated operons:
- adhC. Site: ACTTGACTTAGAGCCCACT at -92 (score 5.8). Genes: adhC (SUB0101): Alcohol dehydrogenase, zinc-containing (EC 1.1.1.1).
- adhC-nmlR-yphH. Site: GCTTGACTTGAAGTTAACT at -57 (score 6.9). Genes: adhC (SUB1076): Alcohol dehydrogenase, zinc-containing (EC 1.1.1.1); nmlR (SUB1075): Carbonyl stress response transcriptional regulator, MerR family; yphH (SUB1074): Hypothetical protein.
